Ortholog: Lymphocryptovirus serine/threonine-protein kinase BGLF4
KEGG ortholog K19455
Symbol: BGLF4
EC: 2.7.11.1

[Pathways]
- Epstein-Barr virus infection (map05169)

[Networks]
- Epstein-Barr virus (EBV) (nt06165)
- TLR signaling (nt06517)
- RLR signaling (nt06519)
- EBV BGLF4 to RIG-I-like receptor signaling pathway (N00470)
- EBV BGLF4 to IFN signaling pathway (N00473)

[Functional classification]
- KEGG Orthology (KO) > Brite Hierarchies > Viral protein families > Viral proteins
- Enzymes > 2. Transferases > 2.7  Transferring phosphorus-containing groups > 2.7.11  Protein-serine/threonine kinases > 2.7.11.1  non-specific serine/threonine protein kinase
- Viral proteins > dsDNA viruses > Epstein-Barr virus (Human herpesvirus 4)

[References]
- Wang JT et al. Epstein-Barr virus BGLF4 kinase suppresses the interferon regulatory factor 3 signaling pathway. J Virol 83:1856-69 (2009) doi:10.1128/JVI.01099-08
- Smith RF and Smith TF. Identification of new protein kinase-related genes in three herpesviruses, herpes simplex virus, varicella-zoster virus, and Epstein-Barr virus. J Virol 63:450-5 (1989) PMID:2535748
